MNXR207044: reaction in the MetaNetX namespace

Reaction: D-glucuronate (MNXM1105765) + H(+) (MNXM1) + Thiomethyl-sulphoxide-conjugate-acetaminophen (MNXM744918) = Thiomethyl-sulphoxide-acetaminophen-glucuronide (MNXM744955) + H2O (WATER)
Mass and charge balanced.
Compounds:
- D-glucuronate (MNXM1105765; chebi:58720), C6H9O7, charge -1, SMILES O=C([O-])[C@H]1OC(O)[C@H](O)[C@@H](O)[C@@H]1O
- H(+) (MNXM1; mnx:PROTON), H, charge 1, SMILES [H+]
- Thiomethyl-sulphoxide-conjugate-acetaminophen (MNXM744918; biggM:thsacmp), C9H11NO3S, charge 0, SMILES CC(=O)NC1=CC(S(C)=O)=C(O)C=C1
- Thiomethyl-sulphoxide-acetaminophen-glucuronide (MNXM744955; biggM:tsacmgluc), C15H19NO9S, charge 0, SMILES CC(=O)NC1=CC(S(C)=O)=C(OC2OC(C(=O)O)C(O)C(O)C2O)C=C1
- H2O (WATER; mnx:WATER), H2O, charge 0, SMILES [H]O[H]

The same reaction in each source database:
- VMH TSACMGLUC_GLCAASE: Water + thiomethyl-sulphoxide-acetaminophen-glucuronide => D-glucuronate + thiomethyl-sulphoxide-conjugate-acetaminophen
- VMH TSACMGLUC_GLCAASEe: Water + thiomethyl-sulphoxide-acetaminophen-glucuronide => D-glucuronate + thiomethyl-sulphoxide-conjugate-acetaminophen
- VMH TSACMGLUC_GLCAASEepp: Water + thiomethyl-sulphoxide-acetaminophen-glucuronide => D-glucuronate + thiomethyl-sulphoxide-conjugate-acetaminophen
